Reaction: 1,2-Diacyl-sn-glycerol(20:5(5Z,8Z,11Z,14Z,17Z)/20:5(5Z,8Z,11Z,14Z,17Z)) (MNXM1091561) + Phosphatidylcholine(20:5(5Z,8Z,11Z,14Z,17Z)/18:2(9Z,12Z)) (MNXM1093799) = 1-20:5(5Z,8Z,11Z,14Z,17Z)-2-lysophosphatidylcholine (MNXM1091654) + Triacylglycerol (20:5(5Z,8Z,11Z,14Z,17Z)/20:5(5Z,8Z,11Z,14Z,17Z)/18:2(9Z,12Z)) (MNXM1094229)
Not balanced or not checked.
Compounds:
- 1,2-Diacyl-sn-glycerol(20:5(5Z,8Z,11Z,14Z,17Z)/20:5(5Z,8Z,11Z,14Z,17Z)) (MNXM1091561; biggM:12dgr205n3)
- Phosphatidylcholine(20:5(5Z,8Z,11Z,14Z,17Z)/18:2(9Z,12Z)) (MNXM1093799; biggM:pc205n3182n6)
- 1-20:5(5Z,8Z,11Z,14Z,17Z)-2-lysophosphatidylcholine (MNXM1091654; biggM:1agpc205)
- Triacylglycerol (20:5(5Z,8Z,11Z,14Z,17Z)/20:5(5Z,8Z,11Z,14Z,17Z)/18:2(9Z,12Z)) (MNXM1094229; biggM:tag205n3205n3182n6)

The same reaction in each source database:
- BiGG: 1-20:5(5Z,8Z,11Z,14Z,17Z)-2-lysophosphatidylcholine + Triacylglycerol (20:5(5Z,8Z,11Z,14Z,17Z)/20:5(5Z,8Z,11Z,14Z,17Z)/18:2(9Z,12Z)) = 1,2-Diacyl-sn-glycerol(20:5(5Z,8Z,11Z,14Z,17Z)/20:5(5Z,8Z,11Z,14Z,17Z)) + Phosphatidylcholine(20:5(5Z,8Z,11Z,14Z,17Z)/18:2(9Z,12Z))

Names: Phospholipid: diacylglycerol acyltransferase (20:5(5Z,8Z,11Z,14Z,17Z)/20:5(5Z,8Z,11Z,14Z,17Z)/18:2(9Z,12Z))

Source identifiers: BiGG PLDAGAT_EPA_EPA_LNA_PC_7_c
MetaNetX MNXR161154
